A biochemical reaction

Equation
ATP + N-Acetyl-D-hexosamine <=> ADP + N-Acetyl-alpha-D-hexosamine 1-phosphate

Compounds
ATP (C00002, C10H16N5O13P3)
ADP (C00008, C10H15N5O10P2)
N-Acetyl-D-hexosamine (C03136, C8H15NO6)
N-Acetyl-alpha-D-hexosamine 1-phosphate (C18055, C8H16NO9P)

Substrate-product pairs
ATP / ADP (RC00002)
N-Acetyl-D-hexosamine / N-Acetyl-alpha-D-hexosamine 1-phosphate (RC00078)

Name of this reaction: ATP:N-acetyl-D-hexosamine 1-phosphotransferase
KEGG reaction R08962

Enzymes
N-acetylhexosamine 1-kinase (EC 2.7.1.162)

Orthologs
N-acetylhexosamine 1-kinase (nahK, lnpB, K13059)

Cross-references
RHEA: 25431
